ESRRA (estrogen related receptor alpha)
Homo sapiens, CollecTRI2

Regulator class: DNA-binding transcription factor
Content: signed links from curated resources and from text mining of abstracts (ExTRI2); counts in brackets are statements of an increase or a decrease

Activated targets (129):
- APOA4 (apolipoprotein A4): ExTRI2, NTNU Curated (4 up, 0 down); PMID 15466464, 20889132
- BDNF (brain derived neurotrophic factor): ExTRI2; PMID 24206660
- ABRA (actin binding Rho activating protein): ExTRI2; PMID 21486805
- GDF5 (growth differentiation factor 5): ExTRI2; PMID 24805131
- MIR10B (microRNA 10b): ExTRI2; PMID 30140998
- GLS (glutaminase): ExTRI2 (4 up, 0 down); PMID 27501743, 34233019
- VEGFA (vascular endothelial growth factor A): ExTRI2, NTNU Curated (22 up, 1 down); PMID 18288196, 19429439, 26446880, 21546870, 19966219, 37296633, 26586335, 30706380 and 11 more
- GREM1 (gremlin 1, DAN family BMP antagonist): ExTRI2; PMID 32572171
- IHH (Indian hedgehog signaling molecule): ExTRI2; PMID 17170100
- DUSP1 (dual specificity phosphatase 1): ExTRI2 (2 up, 0 down); PMID 21562305
- SOD2 (superoxide dismutase 2): ExTRI2; PMID 27126960, 36139815
- CCL20 (C-C motif chemokine ligand 20): ExTRI2; PMID 32366476
- TSPO (translocator protein): ExTRI2; PMID 29778238
- NR0B1 (nuclear receptor subfamily 0 group B member 1): NTNU Curated; PMID 16314306
- CIDEA (cell death inducing DFFA like effector a): ExTRI2, GEREDB (4 up, 1 down); PMID 18794372, 37748256
- EPAS1 (endothelial PAS domain protein 1): ExTRI2; PMID 21106753, 25912138
- RLN3 (relaxin 3): ExTRI2; PMID 30006349
- WNT11 (Wnt family member 11): ExTRI2, GEREDB (5 up, 0 down); PMID 20870744, 25266720, 22723937, 26639757, 37190810
- CYP24A1 (cytochrome P450 family 24 subfamily A member 1): ExTRI2 (2 up, 0 down); PMID 30833469, 34003583
- RUNX2 (RUNX family transcription factor 2): ExTRI2, NTNU Curated (2 up, 0 down); PMID 23403054, 23525223
- ULK1 (unc-51 like autophagy activating kinase 1): ExTRI2; PMID 33771213, 29945885
- SP1 (Sp1 transcription factor): NTNU Curated; PMID 15670765
- ANGPT2 (angiopoietin 2): ExTRI2; PMID 25665753
- PPARGC1B (PPARG coactivator 1 beta): ExTRI2 (2 up, 0 down); PMID 21732060, 34184087
- ACADM (acyl-CoA dehydrogenase medium chain): ExTRI2, NTNU Curated (8 up, 0 down); PMID 16061943, 12181319, 9271417, 20668045, 12914524, 21596133, 12522104
- UCP1 (uncoupling protein 1): ExTRI2, GEREDB (5 up, 1 down); PMID 20101261, 17456798, 28614293, 37482187, 27763777
- CTNNB1 (catenin beta 1): ExTRI2; PMID 37584854
- RNF208 (ring finger protein 208): SIGNOR (2 up, 0 down); PMID 31862882
- SLC7A1 (solute carrier family 7 member 1): ExTRI2; PMID 19822186
- MDM2 (MDM2 proto-oncogene): ExTRI2; PMID 9858609
- NOS3 (nitric oxide synthase 3): ExTRI2, NTNU Curated (6 up, 0 down); PMID 14610283, 27910955, 35526071, 30244249
- CD82 (CD82 molecule): ExTRI2; PMID 6551976
- NECTIN4 (nectin cell adhesion molecule 4): ExTRI2 (3 up, 0 down); PMID 32030850
- ESR1 (estrogen receptor 1): ExTRI2, GEREDB (3 up, 0 down); PMID 12438245, 34003583, 21479506, 19462000
- APOC3 (apolipoprotein C3): ExTRI2 (2 up, 0 down); PMID 20889132, 15466464
- MFN2 (mitofusin 2): ExTRI2, NTNU Curated (9 up, 1 down); PMID 19448711, 18974884, 30387209, 15961417, 16731843, 22975021, 29545177, 30167092
- ALAS1 (5'-aminolevulinate synthase 1): ExTRI2; PMID 20561910
- SOX9 (SRY-box transcription factor 9): ExTRI2, GEREDB (4 up, 0 down); PMID 17170100, 24805131, 21506092
- CYC1 (cytochrome c1): ExTRI2, NTNU Curated (2 up, 0 down); PMID 16267049
- CYP19A1 (cytochrome P450 family 19 subfamily A member 1): ExTRI2, HTRI, TRRUST, SIGNOR, NTNU Curated, DoRothEA_A (19 up, 0 down); PMID 9865725, 20351196, 15955695, 23340254, 11973645, 10493499, 11850205, 19800002 and 4 more
- PPARG (peroxisome proliferator activated receptor gamma): ExTRI2; PMID 21553486
- OTUB1 (OTU deubiquitinase, ubiquitin aldehyde binding 1): ExTRI2 (2 up, 0 down); PMID 36026615, 31737118
- F11R (F11 receptor): ExTRI2; PMID 32714486
- CYP17A1 (cytochrome P450 family 17 subfamily A member 1): ExTRI2 (3 up, 0 down); PMID 15878968, 8825555, 19389810, 9178749
- PGP (phosphoglycolate phosphatase): ExTRI2; PMID 30609256
- LIPE (lipase E, hormone sensitive type): ExTRI2 (2 up, 0 down); PMID 21553486
- MYH7 (myosin heavy chain 7): ExTRI2 (2 up, 0 down); PMID 27250523
- SLC7A11 (solute carrier family 7 member 11): ExTRI2; PMID 36026615
- AKT1 (AKT serine/threonine kinase 1): ExTRI2; PMID 32030850
- MMP13 (matrix metallopeptidase 13): ExTRI2; PMID 21506092
- LTF (lactotransferrin): NTNU Curated (2 up, 0 down); PMID 10779508, 9286700
- TERT (telomerase reverse transcriptase): ExTRI2; PMID 34789002
- NR0B2 (nuclear receptor subfamily 0 group B member 2): NTNU Curated; PMID 14627819
- SFTPA2 (surfactant protein A2): GEREDB; PMID 16916954
- ABCB1 (ATP binding cassette subfamily B member 1): ExTRI2 (2 up, 0 down); PMID 30609256
- FN1 (fibronectin 1): ExTRI2 (5 up, 0 down); PMID 26160845, 30140998, 29476880, 25480584
- PDK4 (pyruvate dehydrogenase kinase 4): ExTRI2, GEREDB, NTNU Curated (21 up, 1 down); PMID 19451226, 17079227, 16314495, 16623704, 17202796, 19703515, 21625432, 28715872 and 5 more
- PTGS2 (prostaglandin-endoperoxide synthase 2): ExTRI2; PMID 27639646
- NFE2L2 (NFE2 like bZIP transcription factor 2): ExTRI2 (3 up, 1 down); PMID 27832175, 17418099, 17920186
- NOTCH1 (notch receptor 1): ExTRI2; PMID 37584854
- PPARGC1A (PPARG coactivator 1 alpha): ExTRI2, NTNU Curated (14 up, 4 down); PMID 16213225, 21625432, 23668787, 28614293, 25841134, 26037200, 12397057, 17512501 and 4 more
- PLIN1 (perilipin 1): ExTRI2; PMID 18243128
- MAP4K4 (mitogen-activated protein kinase kinase kinase kinase 4): ExTRI2; PMID 35379907
- HSPA2 (heat shock protein family A (Hsp70) member 2): ExTRI2; PMID 18487360
- CS (citrate synthase): ExTRI2; PMID 17418099
- CXCL8 (C-X-C motif chemokine ligand 8): ExTRI2 (2 up, 0 down); PMID 28993941
- MAOB (monoamine oxidase B): ExTRI2, NTNU Curated (4 up, 0 down); PMID 16484337, 15184675
- CASP3 (caspase 3): ExTRI2; PMID 30698047
- ZEB1 (zinc finger E-box binding homeobox 1): ExTRI2 (2 up, 0 down); PMID 31427441, 31040369
- CYP11A1 (cytochrome P450 family 11 subfamily A member 1): ExTRI2 (3 up, 0 down); PMID 29778238, 19389810, 15878968, 32226548
- OCLN (occludin): ExTRI2; PMID 32714486
- PPARA (peroxisome proliferator activated receptor alpha): ExTRI2, NTNU Curated (2 up, 0 down); PMID 15456881, 21596133
- ABCC4 (ATP binding cassette subfamily C member 4 (PEL blood group)): ExTRI2 (2 up, 0 down); PMID 33014785
- EGLN3 (egl-9 family hypoxia inducible factor 3): ExTRI2; PMID 35806266
- LPIN1 (lipin 1): ExTRI2 (2 up, 0 down); PMID 21549711
- SERPINE1 (serpin family E member 1): ExTRI2 (3 up, 0 down); PMID 33294258
- SNAI1 (snail family transcriptional repressor 1): ExTRI2, TRRUST, SIGNOR (3 up, 4 down); PMID 15955695, 27532429, 24419103, 31040369
- HIF1A (hypoxia inducible factor 1 subunit alpha): ExTRI2 (2 up, 0 down); PMID 26586335, 24425001, 25912138
- TNFAIP3 (TNF alpha induced protein 3): ExTRI2 (2 up, 0 down); PMID 26200012
- SFTPA1 (surfactant protein A1): ExTRI2, NTNU Curated (9 up, 0 down); PMID 19264843, 16916954
- CCL17 (C-C motif chemokine ligand 17): ExTRI2; PMID 32366476
- SCT (secretin): ExTRI2, NTNU Curated (10 up, 0 down); PMID 22761926
- PNPLA2 (patatin like domain 2, triacylglycerol lipase): ExTRI2 (2 up, 0 down); PMID 21553486
- UPP1 (uridine phosphorylase 1): ExTRI2; PMID 19602572
- SIRT5 (sirtuin 5): ExTRI2; PMID 26037200, 36139815, 24687991
- CDH5 (cadherin 5): ExTRI2; PMID 32714486
- AKR1C3 (aldo-keto reductase family 1 member C3): ExTRI2 (4 up, 0 down); PMID 8089165, 32226548
- VIM (vimentin): ExTRI2 (9 up, 0 down); PMID 31427441, 31737118, 36010877, 29476880, 33591949, 25480584, 26160845, 31040369
- TNFRSF11B (TNF receptor superfamily member 11b): ExTRI2; PMID 21734015
- KLK3 (kallikrein related peptidase 3): NTNU Curated; PMID 18697814
- MMP1 (matrix metallopeptidase 1): ExTRI2; PMID 28348226
- FGF23 (fibroblast growth factor 23): ExTRI2 (2 up, 0 down); PMID 24940803
- PIK3R1 (phosphoinositide-3-kinase regulatory subunit 1): ExTRI2; PMID 32030850
- TNFAIP1 (TNF alpha induced protein 1): ExTRI2; PMID 25288732
- CYCS (cytochrome c, somatic): ExTRI2, NTNU Curated (2 up, 0 down); PMID 20561910, 25361393
- STAT3 (signal transducer and activator of transcription 3): ExTRI2; PMID 29476880
- SIRT3 (sirtuin 3): ExTRI2, GEREDB (9 up, 2 down); PMID 20661474, 23166782, 27614093, 21454513, 25329972, 26421366, 32714486, 24924131 and 5 more
- TGFB1 (transforming growth factor beta 1): ExTRI2 (6 up, 0 down); PMID 29781387, 27776343, 31040369
- ACO2 (aconitase 2): ExTRI2; PMID 30167092
- ENO1 (enolase 1): ExTRI2; PMID 25512541
- NPEPPS (aminopeptidase puromycin sensitive): ExTRI2; PMID 18697814
- SLC2A1 (solute carrier family 2 member 1): ExTRI2; PMID 22042850
- BGLAP (bone gamma-carboxyglutamate protein): ExTRI2, NTNU Curated (4 up, 0 down); PMID 20417614, 23788330, 23525223
- SLC25A6 (solute carrier family 25 member 6): ExTRI2; PMID 24819348
- ACSL4 (acyl-CoA synthetase long chain family member 4): ExTRI2; PMID 31311992
- HK2 (hexokinase 2): ExTRI2; PMID 25361393, 25512541
- FNDC5 (fibronectin type III domain containing 5): ExTRI2; PMID 24206660
- STAR (steroidogenic acute regulatory protein): ExTRI2; PMID 29778238, 15878968
- ETS1 (ETS proto-oncogene 1, transcription factor): ExTRI2; PMID 1895400
- GABPA (GA binding protein transcription factor subunit alpha): ExTRI2; PMID 25830341
- FABP4 (fatty acid binding protein 4): ExTRI2; PMID 17512501
- SHMT2 (serine hydroxymethyltransferase 2): ExTRI2 (3 up, 0 down); PMID 31894856
- TFEB (transcription factor EB): ExTRI2; PMID 35045880
- MPC1 (mitochondrial pyruvate carrier 1): ExTRI2 (2 up, 0 down); PMID 31216477, 34481907
- ESRRG (estrogen related receptor gamma): ExTRI2; PMID 17418099
- HADHA (hydroxyacyl-CoA dehydrogenase trifunctional multienzyme complex subunit alpha): ExTRI2; PMID 30167092
- NRIP1 (nuclear receptor interacting protein 1): ExTRI2, TRRUST, NTNU Curated (5 up, 0 down); PMID 16923809, 16374519
- TPI1 (triosephosphate isomerase 1): ExTRI2; PMID 25512541
- AKR1B10 (aldo-keto reductase family 1 member B10): ExTRI2; PMID 25192891
- GCK (glucokinase): ExTRI2, NTNU Curated (5 up, 0 down); PMID 20215575
- THRA (thyroid hormone receptor alpha): ExTRI2, GEREDB, NTNU Curated (5 up, 0 down); PMID 9824153, 16439465
- CASP9 (caspase 9): ExTRI2; PMID 37340376
- WNT5A (Wnt family member 5A): ExTRI2; PMID 27776343
- TFF1 (trefoil factor 1): ExTRI2, HTRI, NTNU Curated (5 up, 0 down); PMID 16024613, 19462000, 28715872, 16150865, 27498368
- BAX (BCL2 associated X, apoptosis regulator): ExTRI2 (2 up, 0 down); PMID 30698047, 37340376
- HSD3B2 (hydroxy-delta-5-steroid dehydrogenase, 3 beta- and steroid delta-isomerase 2): ExTRI2; PMID 26465200, 15878968
- SPP1 (secreted phosphoprotein 1): ExTRI2, GOA, GEREDB, NTNU Curated (14 up, 0 down); PMID 18234909, 10428965, 23680656, 19462000, 28715872, 28638450, 9178750, 9869301 and 9 more
- KLK15 (kallikrein related peptidase 15): ExTRI2; PMID 25975952
- CDH2 (cadherin 2): ExTRI2 (2 up, 0 down); PMID 31427441, 33591949

Repressed targets (46):
- ACE2 (angiotensin converting enzyme 2): ExTRI2; PMID 19901197, 37608279
- AGO2 (argonaute RISC catalytic component 2): ExTRI2; PMID 31421412
- BCL2 (BCL2 apoptosis regulator): ExTRI2; PMID 37340376
- CDH1 (cadherin 1): ExTRI2 (1 up, 4 down); PMID 31427441, 29476880, 26160845, 24419103, 25480584
- CFL1 (cofilin 1): ExTRI2; PMID 35379907
- CYP2R1 (cytochrome P450 family 2 subfamily R member 1): ExTRI2; PMID 30833469
- DROSHA (drosha ribonuclease III): ExTRI2; PMID 31421412
- EGFR (epidermal growth factor receptor): ExTRI2 (1 up, 2 down); PMID 21449913
- ERAL1 (Era like 12S mitochondrial rRNA chaperone 1): ExTRI2; PMID 17010074
- ERBB2 (erb-b2 receptor tyrosine kinase 2): ExTRI2 (0 up, 2 down); PMID 20961995
- ESRRA (estrogen related receptor alpha): HTRI, NTNU Curated (3 up, 1 down); PMID 14978033, 17157980
- GGA1 (golgi associated, gamma adaptin ear containing, ARF binding protein 1): ExTRI2; PMID 37665165
- GK (glycerol kinase): ExTRI2, NTNU Curated (0 up, 2 down); PMID 16267049
- GSK3B (glycogen synthase kinase 3 beta): ExTRI2; PMID 29641978
- HBEGF (heparin binding EGF like growth factor): ExTRI2 (1 up, 1 down); PMID 21449913
- HMOX1 (heme oxygenase 1): ExTRI2 (0 up, 2 down); PMID 33184978, 25361393
- IL6 (interleukin 6): ExTRI2 (3 up, 3 down); PMID 29862528, 6551976
- IRF4 (interferon regulatory factor 4): ExTRI2; PMID 32855526
- LDHA (lactate dehydrogenase A): ExTRI2; PMID 23650363, 23516535
- LDHB (lactate dehydrogenase B): ExTRI2, NTNU Curated (2 up, 1 down); PMID 23516535, 23650363, 25907793
- MAPK1 (mitogen-activated protein kinase 1): ExTRI2 (1 up, 1 down); PMID 21562305, 37163498
- MAPT (microtubule associated protein tau): ExTRI2; PMID 29641978
- MIF (macrophage migration inhibitory factor): ExTRI2; PMID 27456360
- NLRP3 (NLR family pyrin domain containing 3): ExTRI2; PMID 37864196
- NOS2 (nitric oxide synthase 2): ExTRI2 (1 up, 2 down); PMID 6551976
- NR2F1 (nuclear receptor subfamily 2 group F member 1): TRRUST, SIGNOR (0 up, 4 down); PMID 15955695
- NR2F6 (nuclear receptor subfamily 2 group F member 6): TRRUST, SIGNOR, DoRothEA_A (0 up, 5 down); PMID 15955695
- PARP1 (poly(ADP-ribose) polymerase 1): ExTRI2; PMID 35395982
- PCK1 (phosphoenolpyruvate carboxykinase 1): NTNU Curated (0 up, 2 down); PMID 16267049
- PCK2 (phosphoenolpyruvate carboxykinase 2, mitochondrial): ExTRI2, NTNU Curated (1 up, 5 down); PMID 16267049, 36230802, 20668045
- PCP2 (Purkinje cell protein 2): ExTRI2; PMID 9632703
- PMAIP1 (phorbol-12-myristate-13-acetate-induced protein 1): ExTRI2; PMID 24967384
- POSTN (periostin): ExTRI2 (1 up, 1 down); PMID 27776343, 32212902
- RB1 (RB transcriptional corepressor 1): ExTRI2; PMID 33664821
- RPS6KB1 (ribosomal protein S6 kinase B1): ExTRI2; PMID 28890840
- SCNN1G (sodium channel epithelial 1 subunit gamma): ExTRI2; PMID 27043552
- SLC10A1 (solute carrier family 10 member 1): ExTRI2; PMID 11438503
- SNAI2 (snail family transcriptional repressor 2): ExTRI2, TRRUST, SIGNOR (1 up, 4 down); PMID 15955695, 33664821
- SULT2A1 (sulfotransferase family 2A member 1): ExTRI2, GEREDB, NTNU Curated (7 up, 8 down); PMID 15878968, 24038886, 21513704
- TCF21 (transcription factor 21): ExTRI2; PMID 32212902
- TGFB3 (transforming growth factor beta 3): ExTRI2; PMID 32366476
- TJP1 (tight junction protein 1): ExTRI2 (1 up, 1 down); PMID 25480584, 32714486
- TNFSF11 (TNF superfamily member 11): ExTRI2; PMID 6551976
- TP53 (tumor protein p53): ExTRI2 (0 up, 2 down); PMID 24967384, 33664821
- XAF1 (XIAP associated factor 1): ExTRI2; PMID 24967384
- XPO5 (exportin 5): ExTRI2; PMID 31421412

Targets with no sign in the literature, given a positive sign by the database's default rules (75):
- AGT (angiotensinogen): ExTRI2; PMID 19901197
- AHR (aryl hydrocarbon receptor): TRRUST; PMID 10620335
- APOB (apolipoprotein B): ExTRI2; PMID 33042259
- ARID4B (AT-rich interaction domain 4B): ExTRI2; PMID 34131782
- ATP1A1 (ATPase Na+/K+ transporting subunit alpha 1): ExTRI2; PMID 19901197
- ATP1B1 (ATPase Na+/K+ transporting subunit beta 1): ExTRI2; PMID 19901197
- BSND (barttin CLCNK type accessory subunit beta): ExTRI2; PMID 19901197
- BTG4 (BTG anti-proliferation factor 4): ExTRI2; PMID 31811028
- CCND1 (cyclin D1): ExTRI2; PMID 34003583
- CCNE1 (cyclin E1): ExTRI2; PMID 22723937
- CDH15 (cadherin 15): ExTRI2; PMID 33755174
- CDKN1A (cyclin dependent kinase inhibitor 1A): ExTRI2; PMID 34003583
- CDKN2B (cyclin dependent kinase inhibitor 2B): ExTRI2; PMID 23720198
- CHIT1 (chitinase 1): ExTRI2; PMID 31811028
- CNR1 (cannabinoid receptor 1): ExTRI2; PMID 31811028
- COL2A1 (collagen type II alpha 1 chain): ExTRI2; PMID 24805131
- COMMD1 (copper metabolism domain containing 1): ExTRI2; PMID 36534970
- COX6C (cytochrome c oxidase subunit 6C): ExTRI2; PMID 25841134
- COX8C (cytochrome c oxidase subunit 8C): ExTRI2; PMID 22073226
- CPT1A (carnitine palmitoyltransferase 1A): ExTRI2; PMID 33755174
- CPT1C (carnitine palmitoyltransferase 1C): ExTRI2; PMID 32641987
- DAP3 (death associated protein 3): ExTRI2, TRRUST, NTNU Curated; PMID 19536094
- DCTN6 (dynactin subunit 6): ExTRI2; PMID 23720198
- DNMT1 (DNA methyltransferase 1): ExTRI2; PMID 32855526
- DRD2 (dopamine receptor D2): ExTRI2; PMID 31811028, 5887402
- DSN1 (DSN1 component of MIS12 kinetochore complex): ExTRI2; PMID 34131395
- ENDOG (endonuclease G): ExTRI2; PMID 21979051
- ERG (ETS transcription factor ERG): ExTRI2; PMID 30042415
- FABP3 (fatty acid binding protein 3): ExTRI2; PMID 25841134
- GATA3 (GATA binding protein 3): ExTRI2; PMID 19622763
- GATAD2A (GATA zinc finger domain containing 2A): ExTRI2; PMID 31811028
- GCGR (glucagon receptor): ExTRI2; PMID 19901197
- GHR (growth hormone receptor): ExTRI2; PMID 19901197
- GLUL (glutamate-ammonia ligase): ExTRI2; PMID 25361393
- GPLD1 (glycosylphosphatidylinositol specific phospholipase D1): ExTRI2; PMID 31811028
- HSPA1B (heat shock protein family A (Hsp70) member 1B): ExTRI2; PMID 25361393
- IBSP (integrin binding sialoprotein): GEREDB; PMID 20417614
- IDH3A (isocitrate dehydrogenase (NAD(+)) 3 catalytic subunit alpha): ExTRI2; PMID 22073226
- IDH3G (isocitrate dehydrogenase (NAD(+)) 3 non-catalytic subunit gamma): ExTRI2; PMID 25361393
- INSL3 (insulin like 3): ExTRI2; PMID 23028064
- KCNQ1 (potassium voltage-gated channel subfamily Q member 1): ExTRI2; PMID 19901197
- KIF1B (kinesin family member 1B): ExTRI2; PMID 36835206
- LDHD (lactate dehydrogenase D): ExTRI2; PMID 25361393
- LEPR (leptin receptor): ExTRI2; PMID 19901197
- MFN1 (mitofusin 1): ExTRI2; PMID 22975021, 24366168
- MTTP (microsomal triglyceride transfer protein): ExTRI2; PMID 33042259
- MYH6 (myosin heavy chain 6): ExTRI2; PMID 27250523
- NDRG2 (NDRG family member 2): ExTRI2; PMID 24008097
- NDUFV1 (NADH:ubiquinone oxidoreductase core subunit V1): ExTRI2; PMID 32574189
- NFKBIA (NFKB inhibitor alpha): ExTRI2; PMID 24127579
- NPY1R (neuropeptide Y receptor Y1): ExTRI2; PMID 19901197
- NR1D1 (nuclear receptor subfamily 1 group D member 1): NTNU Curated; PMID 12377782
- OC90 (otoconin 90): ExTRI2; PMID 34403090
- OSR1 (odd-skipped related transcription factor 1): ExTRI2; PMID 31811028
- OXT (oxytocin/neurophysin I prepropeptide): TFactS
- PDHA1 (pyruvate dehydrogenase E1 subunit alpha 1): ExTRI2; PMID 25361393
- PDK2 (pyruvate dehydrogenase kinase 2): ExTRI2; PMID 18544047
- PLA2G12B (phospholipase A2 group XIIB): ExTRI2; PMID 33042259
- PLA2G2A (phospholipase A2 group IIA): ExTRI2; PMID 12882648
- PNRC1 (proline rich nuclear receptor coactivator 1): TRRUST; PMID 10894149
- RB1CC1 (RB1 inducible coiled-coil 1): ExTRI2; PMID 18039682
- REN (renin): ExTRI2; PMID 19901197, 28199518
- RHOA (ras homolog family member A): ExTRI2; PMID 25288732
- SCNN1A (sodium channel epithelial 1 subunit alpha): ExTRI2; PMID 19901197
- SDHB (succinate dehydrogenase complex iron sulfur subunit B): ExTRI2; PMID 16374519
- SIRT1 (sirtuin 1): ExTRI2; PMID 34907162
- SLC16A1 (solute carrier family 16 member 1): ExTRI2; PMID 25361393
- SLC25A20 (solute carrier family 25 member 20): ExTRI2; PMID 22713466
- SLC28A1 (solute carrier family 28 member 1): ExTRI2; PMID 31811028
- TMPRSS2 (transmembrane serine protease 2): ExTRI2; PMID 30042415
- TOMM20 (translocase of outer mitochondrial membrane 20): ExTRI2; PMID 36139815
- TOMM22 (translocase of outer mitochondrial membrane 22): ExTRI2; PMID 36139815
- TRIM63 (tripartite motif containing 63): ExTRI2; PMID 25361393
- VDR (vitamin D receptor): ExTRI2; PMID 34003583
- VEGFB (vascular endothelial growth factor B): ExTRI2; PMID 26822083
